Organism: Homo sapiens
Source: LOCATE, location

Members (640):
- AARS1, AATF, ABT1, ACTB, ADAR, ADARB1, ADARB2, AGFG1, AHCTF1, ALYREF, ANG, ANKRD1, ANLN, ANP32E, ANXA2, APEX1, API5, APOLD1, APTX, ARID4B, ARL4A, ARL5A, ARL6IP4, ARPC1A, ARPC1B, ARPC2, ARPC3, ARPC4, ASPM, ATM, ATP5F1B, ATP5IF1, ATR, ATRX, ATXN7, AURKB, BANF1, BAZ1B, BAZ2A, BCAS2, BGLAP, BLM, BMS1, BOP1, BRIX1, BUB3, BUD23, BYSL, BZW2, C19orf53
- C1QBP, CA9, CBFA2T2, CBFA2T3, CBX3, CBX5, CCDC59, CCDC86, CCNB1, CCNE1, CCT2, CCT3, CCT4, CD68, CDC14B, CDC73, CDCA8, CDK1, CDK13, CDK2, CDK3, CDK7, CDK9, CDKN2A, CDKN2AIP, CEBPZ, CENPB, CENPF, CERKL, CHD3, CHD4, CMSS1, CNGB1, COL6A6, CSNK1A1, CSNK1A1L, CSNK2A2, CSNK2B, CSRP1, CSTF1, CTNNBL1, CTU2, DCAF13, DDB1, DDIT3, DDX1, DDX11, DDX17, DDX18, DDX21
- DDX23, DDX24, DDX27, DDX31, DDX39A, DDX3X, DDX46, DDX47, DDX51, DDX52, DDX54, DDX55, DDX56, DEDD, DGCR8, DHX15, DHX33, DHX37, DHX8, DHX9, DIMT1, DIS3, DNAJA1, DNAJA2, DNMT1, DNTTIP2, DROSHA, DSP, DUSP11, DYNC1H1, DYNC1I2, E2F4, ECH1, EEF1A2, EEF1G, EEF2, EFTUD2, EIF2AK2, EIF2S1, EIF2S2, EIF2S3, EIF3L, EIF4A1, EIF4A3, EIF5A, EIF5A2, EIF5B, EIF6, ELAVL1, ELOA
- EMG1, EP400, ERCC2, ERH, ESF1, EWSR1, EXOSC1, EXOSC10, EXOSC2, EXOSC3, EXOSC4, EXOSC7, EXOSC8, EXOSC9, FAM32A, FCF1, FEN1, FGF18, FRG1, FTSJ1, FTSJ3, FUS, FXR1, FXR2, FYTTD1, GAR1, GCN1, GEMIN4, GET3, GNAS, GNL3, GOLM2, GOT2, GPATCH4, GRSF1, GRWD1, GTF2F1, GTF2F2, GTF2H2, GTF2I, H1-10, H1-3, H1-4, H2AB3, H2AC14, H2BC15, H2BC17, HABP4, HDAC1, HDAC2
- HEATR1, HIF1A, HLTF, HMGB2, HMGN1, HNRNPA0, HNRNPA1, HNRNPA2B1, HNRNPAB, HNRNPC, HNRNPF, HNRNPH1, HNRNPH3, HNRNPK, HNRNPL, HNRNPLL, HNRNPM, HNRNPR, HP1BP3, HSP90AB1, HSPA1A, HSPA1B, HSPA2, HSPA8, HSPA9, HSPD1, IFIT1, ILF2, ILF3, IMP3, IMP4, INCENP, IPO5, IQCK, KAT2B, KATNBL1, KCNJ14, KDM2A, KDM3B, KHDRBS1, KIF20B, KIF2C, KIN, KLHL7, KPNA3, KPNA4, KRI1, KRT18, KRT8, LARP1
- LMNA, LMNB1, LTB4R, LTB4R2, LUC7L2, LY6G5B, LYAR, MAK16, MANF, MAP4K4, MCM10, MCM2, MCM3, MCM4, MCM5, MCM6, MCM7, MCRS1, MDFIC, MDH2, MDK, MDM2, MDM4, MDN1, MED21, MKI67, MLKL, MMTAG2, MORF4L1, MPHOSPH10, MRM2, MROH8, MRPL12, MRPL3, MRTO4, MTREX, MYB, MYBBP1A, MYH9, MYOF, NAT10, NCAPD3, NCAPH, NCL, NGDN, NHP2, NIP7, NIPBL, NKRF, NLE1
- NOB1, NOL12, NOL4, NOL6, NOL7, NOL8, NOL9, NOLC1, NONO, NOP10, NOP14, NOP2, NOP53, NOP56, NOP58, NOP9, NOSIP, NPM1, NSA2, NSD2, NSMCE1, NSMCE3, NSUN2, NTMT1, NUDT16L1, NUDT21, NUDT6, NUMA1, NUSAP1, NVL, OAS2, OASL, OGFOD2, OLA1, P2RY11, P3H4, PA2G4, PAK1IP1, PARN, PARP1, PCBP1, PCBP2, PCNA, PDCD11, PDCD6, PDLIM7, PDS5A, PDZD4, PDZRN4, PELO
- PELP1, PES1, PHB1, PHF6, PHLDA1, PINX1, PLCD4, PLEC, PLK4, PLRG1, PMF1, PML, PNKP, PNMA1, PNMA2, PNMA3, PNMA8A, PNN, PNO1, POLDIP3, POLR1A, POLR1C, POLR1D, POLR1F, POLR2E, POLR2F, POLR2H, POP1, POP4, POP5, POP7, PPAN, PPIB, PPIF, PPIH, PPP1CA, PPP1CB, PPP1CC, PQBP1, PRDX1, PRKDC, PRKRIP1, PRPF19, PRPF3, PRPF4, PRPF8, PSMA7, PSMC3IP, PSME2, PSPC1
- PTBP1, PTHLH, PUM3, PWP1, PWP2, RAD17, RAD50, RAD54L2, RAE1, RASL10A, RBBP4, RBBP7, RBM19, RBM27, RBM28, RBM3, RBM34, RBM39, RBM4, RBMX, RBPJ, RBX1, RCHY1, RCL1, RECQL, REXO4, REXO5, RFC1, RFC2, RFC3, RFC5, RGS6, RIF1, RIOX2, RNF20, RO60, RP1, RPA3, RPF1, RPF2, RPGR, RPL10, RPL11, RPL12, RPL13, RPL14, RPL15, RPL17, RPL18, RPL22
- RPL26, RPL27A, RPL28, RPL3, RPL31, RPL34, RPL36, RPL4, RPL6, RPL7, RPLP0, RPLP2, RPP14, RPP21, RPP25, RPP38, RPP40, RPS14, RPS18, RPS19BP1, RPS23, RPS24, RPS27, RPS3A, RPS4X, RPS6, RPSA, RRN3, RRP1, RRP12, RRP15, RRP1B, RRP7A, RRP7BP, RRP8, RRP9, RRS1, RSL1D1, RSL24D1, RTRAF, RUVBL1, RUVBL2, S100A13, S100A16, SAP18, SART3, SBDS, SDAD1, SENP3, SEPTIN11
- SEPTIN2, SEPTIN7, SEPTIN8, SERF2, SERPINH1, SF3A3, SF3B2, SFPQ, SHFL, SINHCAF, SKIC2, SKP1, SLC29A2, SLTM, SLX9, SMARCA5, SMC1A, SMC3, SMC4, SMC5, SMG6, SMN1, SNRNP35, SNRNP70, SNRPC, SNRPD3, SNU13, SNW1, SP110, SPATS2L, SPOUT1, SRP14, SRP19, SRP68, SRP72, SRPK1, SRSF1, SRSF5, SRSF6, SRSF9, SSRP1, STXBP1, SUB1, SUPT16H, SURF6, SYNCRIP, SYNE1, SYNE2, TACC1, TAF1
- TAF15, TAF1A, TASP1, TBL3, TCEA1, TCOF1, TEN1, TERT, THAP2, TMA16, TNNI1, TOE1, TOP1, TOP2A, TOP2B, TOP3A, TOPBP1, TP53, TPR, TPT1, TRIM56, TRIOBP, TRMT1L, TSEN2, TSPYL1, TSPYL2, TSR1, TUB, TUBB1, TUBB4B, TUBG1, TUFM, TULP1, TYMS, U2AF2, UBE2I, UBN1, UBTF, UNG, UPF3B, URB1, URB2, USP49, UTP11, UTP15, UTP25, UTP3, UTP4, UTP6, VCX3A
- VDAC1, VDAC2, VRK1, WAPL, WDCP, WDR12, WDR18, WDR3, WDR36, WDR5, WDR55, WDR74, WDR89, WRN, XPO1, XRCC1, XRCC5, XRCC6, XRN2, YPEL1, YPEL2, YWHAE, ZBTB7A, ZCCHC17, ZCRB1, ZFR, ZMAT2, ZMAT3, ZMYM2, ZNF106, ZNF207, ZNF274, ZNF326, ZNF346, ZNF43, ZNF506, ZNF622, ZNF706, ZPR1, ZRSR2P1

Category: nucleolus